MNXR134708: R06670

Reaction: Jadomycin B (MNXM738469) = Phenanthroviridone aglycon (MNXM9012)
Not balanced or not checked.
Compounds:
- Jadomycin B (MNXM738469; keggC:C12395), C30H31NO9, charge 0, SMILES CC[C@H](C)[C@H]1C(=O)O[C@H]2C3=C(C(O)=CC(C)=C3)C3=C(C(=O)C4=C(O[C@H]5C[C@@H](O)[C@@H](O)[C@H](C)O5)C=CC=C4C3=O)N12
- Phenanthroviridone aglycon (MNXM9012; chebi:31986), C20H12NO6*, charge 0, SMILES [*][C@H]1C(=O)OC2C3=CC(C)=CC(O)=C3C3=C(C(=O)C4=C(O)C=CC=C4C3=O)N21
EC numbers: 2.4.1.-

The same reaction in each source database:
- ModelSEED rxn04505 (R06670; alpha-L-digitoxosyltransferase): Phenanthroviridone aglycon = Jadomycin B
